two-component system, NarL family, sensor histidine kinase RcsD
KEGG ortholog K07676
Symbol: rcsD
EC: 2.7.13.3

Pathways
- Two-component system (map02020)
- Biofilm formation - Escherichia coli (map02026)

Functional classification
- KEGG Orthology (KO) > Brite Hierarchies > Protein families: metabolism > Protein kinases
- KEGG Orthology (KO) > Brite Hierarchies > Protein families: signaling and cellular processes > Two-component system
- Enzymes > 2. Transferases > 2.7  Transferring phosphorus-containing groups > 2.7.13  Protein-histidine kinases > 2.7.13.3  histidine kinase
- Protein kinases > Histidine kinases > NarL family
- Two-component system > NarL family > RcsC-RcsD-RcsB (capsule synthesis)

Genes in model organisms
- Escherichia coli K-12 MG1655: rcsD

Cross-references
- COG: COG0642 COG2198
- GO: 0000155

References
- Takeda S et al. A novel feature of the multistep phosphorelay in Escherichia coli: a revised model of the RcsC --> YojN --> RcsB signalling pathway implicated in capsular synthesis and swarming behaviour. Mol Microbiol 40:440-50 (2001) doi:10.1046/j.1365-2958.2001.02393.x
